Type: phenotype
Organism: Homo sapiens

Curated causal relations that act on it:
1. M-AAA protease complex, AFG3L2-SPG7 variant (complex: AFG3L2, SPG7) up-regulates [this phenotype] (indirect).
  Evidence (PMID 38012514; Homo sapiens): AFG3L2, a AAA protease, is an ATP-dependent proteolytic complex which is involved in the mitochondrial quality control and protein processing.
2. PAT intramembrane chaperone complex (complex: WDR83OS, CCDC47) up-regulates [this phenotype] (indirect).
  Evidence (PMID 32814900; Homo sapiens): Here we identify the PAT complex, an abundant obligate heterodimer of the widely conserved ER-resident membrane proteins CCDC47 and Asterix. The PAT complex engages nascent TMDs that contain unshielded hydrophilic side chains within the lipid bilayer, and it disengages concomitant with substrate folding.
3. SEC61 complex (complex: SEC61G, SEC61B, SEC61A1, SEC61A2) up-regulates [this phenotype] (indirect).
  Evidence (PMID 35940906; Homo sapiens): The endoplasmic reticulum (ER) is a major site for protein synthesis, folding, and maturation in eukaryotic cells, responsible for production of secretory proteins and most integral membrane proteins. The universally conserved protein-conducting channel Sec61 complex mediates core steps in these processes by translocating hydrophilic polypeptide segments of client proteins across the ER membrane and integrating hydrophobic transmembrane segments into the membrane. The Sec61 complex associates with several other molecular machines and enzymes to enable substrate engagement with the channel and coordination of protein translocation with translation, protein folding, and/or post-translational modifications.
4. Signal peptidase complex, SEC11A variant (complex: SEC11A, SPCS1, SPCS3, SPCS2) up-regulates [this phenotype] (indirect).
  Evidence (PMID 34388369; Homo sapiens): Nascent SPs emerge from the ribosome and target the ribosome-nascent-chain complex to the ER membrane, where it is inserted into the protein-conducting channel Sec61 (Gemmer and Förster, 2020). For many proteins (approximated to exceed 3,000 different physiological protein substrates in humans (Uhlén et al., 2015)), the signal peptidase complex (SPC) cleaves off the SPs from their non-functional pre-forms.
5. Signal peptidase complex, SEC11C variant (complex: SEC11C, SPCS2, SPCS1, SPCS3) up-regulates [this phenotype] (indirect).
  Evidence (PMID 34388369; Homo sapiens): Nascent SPs emerge from the ribosome and target the ribosome-nascent-chain complex to the ER membrane, where it is inserted into the protein-conducting channel Sec61 (Gemmer and Förster, 2020). For many proteins (approximated to exceed 3,000 different physiological protein substrates in humans (Uhlén et al., 2015)), the signal peptidase complex (SPC) cleaves off the SPs from their non-functional pre-forms.

Regulated entity: Protein_maturation
Identifier: SIGNOR-PH237